Selenocysteinyl-tRNA(Sec) biosynthesis in Neisseria gonorrhoeae (strain NCCP11945)

Class: Aminoacyl-tRNA biosynthesis

Sub-pathway: L-seryl-tRNA(Sec) from L-serine and tRNA(Sec)
Step 1 of 1: Serine--tRNA ligase, gene serS (NGK_1560), UniProt B4RN50, EC 6.1.1.11
  tRNA(Ser) + L-serine + ATP = L-seryl-tRNA(Ser) + AMP + diphosphate + H(+) [RHEA:12292]
  tRNA(Sec) + L-serine + ATP = L-seryl-tRNA(Sec) + AMP + diphosphate + H(+) [RHEA:42580]
  Location: Cytoplasm
  Function: Catalyzes the attachment of serine to tRNA(Ser). Is also able to aminoacylate tRNA(Sec) with serine, to form the misacylated tRNA L-seryl-tRNA(Sec), which will be further converted into selenocysteinyl-tRNA(Sec).
  Evidence for the pathway: by sequence model
